brilliant blue
Sus scrofa, Comparative Toxicogenomics Database, MeSH C006796

Effects on cell and tissue processes:
- brilliant blue results in decreased cell population proliferation, in Saphenous Vein, Tunica Intima (PMID 25704409)
